Pathway: coenzyme A biosynthesis
Organism: Klebsiella pneumoniae subsp. pneumoniae (strain ATCC 700721 / MGH 78578)

Class: Cofactor biosynthesis

Sub-pathway: CoA from (R)-pantothenate
Step 1 of 5: Pantothenate kinase, gene coaA (KPN78578_42910), UniProt A6TGN1, EC 2.7.1.33
  (R)-pantothenate + ATP = (R)-4'-phosphopantothenate + ADP + H(+) [RHEA:16373]
  Location: Cytoplasm
  Evidence for the pathway: by sequence model
Step 4 of 5: Phosphopantetheine adenylyltransferase, gene coaD (KPN78578_39350), UniProt A6TFM5, EC 2.7.7.3
  (R)-4'-phosphopantetheine + ATP + H(+) = 3'-dephospho-CoA + diphosphate [RHEA:19801]
  Cofactors: Mg(2+)
  Location: Cytoplasm
  Evidence for the pathway: by sequence model
